MNXR159451: Glucosyltransferase LPS core synthesis glycosyl 1 4 galactosyl 1 3Hep1 heptosyl 1 3 heptosyl 1 5 kdo2 lipidA

Reaction: Galactosyl 1 3 LPS inner core kt + UDP-alpha-D-glucose = Glucosyl 1 4 galactosyl 1 3 LPS iner core kt + UDP
Not balanced or not checked.
Compounds:
- Galactosyl 1 3 LPS inner core kt (MNXM1092992; biggM:galicore_kt)
- UDP-alpha-D-glucose (MNXM1364019; chebi:58885), C15H22N2O17P2, charge -2, SMILES O=C1C=CN([C@@H]2O[C@H](COP(=O)([O-])OP(=O)([O-])O[C@H]3O[C@H](CO)[C@@H](O)[C@H](O)[C@H]3O)[C@@H](O)[C@H]2O)C(=O)N1
- Glucosyl 1 4 galactosyl 1 3 LPS iner core kt (MNXM1093028; biggM:ggalicore_kt)
- UDP (MNXM1102128; chebi:58223), C9H11N2O12P2, charge -3, SMILES O=C1C=CN([C@@H]2O[C@H](COP(=O)([O-])OP(=O)([O-])[O-])[C@@H](O)[C@H]2O)C(=O)N1

The same reaction in each source database:
- BiGG LPSGTR2_kt (Glucosyltransferase LPS core synthesis glycosyl 1 4 galactosyl 1 3Hep1 heptosyl 1 3 heptosyl 1 5 kdo2 lipidA): H+ + UDP C9H11N2O12P2 + Glucosyl  1  4  galactosyl  1 3  LPS iner core kt = UDPglucose + Galactosyl  1  3  LPS inner core kt
